Signaling machinery in malaria parasites

Organism: Plasmodium falciparum 3D7
Source: Malaria Parasite Metabolic Pathways (MPMP)

Category: Physiology > Other functional processes

Roles in the map and the genes that fill them:
- PF3D7_1246900
- PF3D7_0826700: receptor for activated c kinase
- PF3D7_1013500: phosphoinositide-specific phospholipase C
- PF3D7_1404600: Adenylyl cyclase Aca
- PF3D7_0802600: Adenylyl cyclase, Acb
- PF3D7_0934800: cAMP-dependent protein kinase catalytic subunit
- PF3D7_1223100: cAMP-dependent protein kinase regulatory subunit
- PF3D7_1103900: riia domain-containing protein, putative
- PF3D7_1435700
- PF3D7_0607400: G-protein associated signal transduction protein, putative
- PF3D7_0525400
- PF3D7_1362400: calpain
- PF3D7_1436600: cGMP-dependent protein kinase
- PF3D7_1470500: cgmp-specific 3',5'-cyclic phosphodiesterase delta, putative
- PF3D7_1138400: guanylyl cyclase alfa Gca
- PF3D7_1360500: guanylyl cyclase beta
- PF3D7_0217500: Calcium-dependent protein kinases; CDPK1
- PF3D7_1003000: guanylate cyclase organizer ugo, putative
- PF3D7_0310100: calcium-dependent protein kinase 3, CDPK3
- PF3D7_0717500: calcium-dependent protein kinase 4, CDPK4
- PF3D7_1337800: calcium-dependent protein kinase 5, CDPK5
- PF3D7_1131100: serpentine receptor 1, putative, PfSr1
- PF3D7_1215900: serpentine receptor 10, PfSr10
- PF3D7_0422800: serpentine receptor 12, putative
- PF3D7_0713400: GPCR-like receptor sr25; serpentine receptor SR25
- PF3D7_1211900: non-SERCA-type Ca2+ -transporting P-ATPase, ATP4
- PF3D7_0106300: calcium-transporting ATPase, ATP6
- PF3D7_0515300: phosphatidylinositol 3-kinase
- PF3D7_1403200: egf domain-containing protein, putative
- PF3D7_0211500: GAF domain-related protein, putative
